Testicular and ovotesticular differentiation in XX foetuses
Molecular Characterization of XX Maleness. Romina P. Grinspon, et al. Int J Mol Sci. 2019 Dec;20(23):6089. PMC6928850, Figure 2

Testicular and ovotesticular differentiation in XX foetuses. In individuals with Yp translocations, the presence of SRY triggers testicular differentiation (SRY-positive cases). In SRY-negative individuals, testicular development may result from overexpression of “pro-testicular” factors (e.g., SOX9, SOX3, SOX10, FGF9, DMRT1) due to duplications/triplications of gene coding or regulatory sequences, or from inactivating mutations of “pro-ovarian” factors (e.g., RSPO1, WNT4, FOXL2) or factors that are believed to favour the gene dosage balance through the ovarian pathway (WT1, SF1, COUP-TF2). Generally, though not always, testicular DSD presents with male genitalia and ovotesticular DSD with ambiguous genitalia.

Text mining of the figure suggests these Homo sapiens genes: SRY, WT1, SF1, FOXL2, WNT4, SOX9, RSPO1, SOX3, SOX10, FGF9, DMRT1, AMH, AMHR2, AR
